Pathway: phospholipid metabolism
Organism: Salmonella typhimurium (strain LT2 / SGSC1412 / ATCC 700720)

Class: Lipid metabolism

Member: Phosphate acyltransferase, gene plsX (STM1192), UniProt P0A259, EC 2.3.1.274
  a fatty acyl-[ACP] + phosphate = an acyl phosphate + holo-[ACP] [RHEA:42292]
  Location: Cytoplasm
  Function: Catalyzes the reversible formation of acyl-phosphate (acyl-PO(4)) from acyl-[acyl-carrier-protein] (acyl-ACP). This enzyme utilizes acyl-ACP as fatty acyl donor, but not acyl-CoA.
  Evidence for the pathway: by sequence model
Member: Glycerol-3-phosphate acyltransferase, gene plsY (STM3207), UniProt P67161, EC 2.3.1.15, 2.3.1.n5
  sn-glycerol 3-phosphate + an acyl-CoA = a 1-acyl-sn-glycero-3-phosphate + CoA [RHEA:15325]
  a fatty acyl-[ACP] + sn-glycerol 3-phosphate = a 1-acyl-sn-glycero-3-phosphate + holo-[ACP] [RHEA:42300]
  Location: Cell inner membrane; Multi-pass membrane protein
  Evidence for the pathway: by sequence model
